rhamnogalacturonan I rhamnosyltransferase
Rhea reaction RHEA:55736

Enzyme classification: EC 2.4.1.351, rhamnogalacturonan I rhamnosyltransferase
Equation: alpha-D-galacturonosyl-[(1->2)-alpha-L-rhamnosyl-(1->4)-alpha-D-galacturonosyl](n) + UDP-beta-L-rhamnose = [(1->2)-alpha-L-rhamnosyl-(1->4)-alpha-D-galacturonosyl](n+1) + UDP + H(+)
Left side:
- alpha-D-galacturonosyl-[(1->2)-alpha-L-rhamnosyl-(1->4)-alpha-D-galacturonosyl](n): POLYMER:14274; formula C6H9O7(C12H17O10)n, charge (-1)(-1)n; polymer of CHEBI:139159
- UDP-beta-L-rhamnose [UDP-β-L-rhamnose(2−)]: CHEBI:83836; formula C15H22N2O16P2, charge -2; SMILES C[C@@H]1O[C@H](OP(=O)([O-])OP(=O)([O-])OC[C@H]2O[C@@H](n3ccc(=O)[nH]c3=O)[C@H](O)[C@@H]2O)[C@H](O)[C@H](O)[C@H]1O
Right side:
- [(1->2)-alpha-L-rhamnosyl-(1->4)-alpha-D-galacturonosyl](n+1): POLYMER:14276; formula H2O(C12H17O10)n+1, charge (0)(-1)n+1; polymer of CHEBI:139158
- UDP [UDP(3−)]: CHEBI:58223; formula C9H11N2O12P2, charge -3; SMILES O=c1ccn([C@@H]2O[C@H](COP(=O)([O-])OP(=O)([O-])[O-])[C@@H](O)[C@H]2O)c(=O)[nH]1
- H(+) [hydron]: CHEBI:15378; formula H, charge 1; SMILES [H+]
Status: approved, chemically balanced.
Cross-references: MetaCyc RXN-18750

Enzymes curated in Swiss-Prot (4 proteins, 1 organisms):
- Arabidopsis thaliana (Mouse-ear cress): RRT1, Rhamnogalacturonan I rhamnosyltransferase 1 (Q4V398; experimental; PMID:30082766); RRT3, Rhamnogalacturonan I rhamnosyltransferase 4 (Q6E279; experimental; PMID:30082766); RRT4, Rhamnogalacturonan I rhamnosyltransferase 1 (Q6NQ51; experimental; PMID:30082766); RRT2, Rhamnogalacturonan I rhamnosyltransferase 1 (Q93ZR8; experimental; PMID:30082766)

Literature: PMID:28283389
